NSC 401077
Homo sapiens, Comparative Toxicogenomics Database, MeSH C508802

NSC 401077 binds to protein:
- DNMT1 (PMID 16420053)

NSC 401077 results in decreased activity of protein:
- DNMT1 (PMID 16420053)
